# CueR regulon

Organism: Saccharophagus degradans 2-40
Source: RegPrecise 3
Regulator type: Transcription factor
Regulation mode: activator (repressor)
Size: 3 genes in 3 operons
Method: comparative genomics reconstruction; positions are relative to the first gene's start codon

Regulated operons:
Operon copA
  Site: ACTTTCCCACGATGGCAAGGA at -54 (score 5.2)
  copA (Sde_1952): Copper-translocating P-type ATPase (EC 3.6.3.4)
Operon cueR
  Site: ACCTTCCTATAATGGGAGGGT at -59 (score 5.6)
  cueR (Sde_1950): Copper-responsive transcriptional regulator, MerR family
Operon copZ
  Site: ACCTTACCACAATGGGAGACA at -75 (score 4.6)
  copZ (Sde_1951): Copper chaperone

Biological process: Copper resistance
Effector: Copper ion, (Cu+)
Regulator family: MerR
Regulator locus tag: Sde_1950
Regulog: CueR - Oceanospirillales/Alteromonadales
